Left side:
- (+)-premalbrancheamide [(+)-premalbrancheamide(1+)]: CHEBI:145658; formula C21H26N3O, charge 1; SMILES CC1(C)c2[nH]c3ccccc3c2C[C@@]23C[NH+]4CCC[C@]4(C[C@@H]12)C(=O)N3
- 2 x FADH2 [FADH2(2−)]: CHEBI:58307; formula C27H33N9O15P2, charge -2; SMILES Cc1cc2c(cc1C)N(C[C@H](O)[C@H](O)[C@H](O)COP(=O)([O-])OP(=O)([O-])OC[C@H]1O[C@@H](n3cnc4c(N)ncnc43)[C@H](O)[C@@H]1O)c1[nH]c(=O)[nH]c(=O)c1N2
- 2 x chloride: CHEBI:17996; formula Cl, charge -1; SMILES [Cl-]
- 2 x O2 [dioxygen]: CHEBI:15379; formula O2, charge 0; SMILES O=O
Right side:
- (+)-malbrancheamide [(+)-malbrancheamide(1+)]: CHEBI:145651; formula C21H24Cl2N3O, charge 1; SMILES CC1(C)c2[nH]c3cc(Cl)c(Cl)cc3c2C[C@@]23C[NH+]4CCC[C@]4(C[C@@H]12)C(=O)N3
- 2 x FAD [FAD(3−)]: CHEBI:57692; formula C27H30N9O15P2, charge -3; SMILES Cc1cc2nc3c(=O)[n-]c(=O)nc-3n(C[C@H](O)[C@H](O)[C@H](O)COP(=O)([O-])OP(=O)([O-])OC[C@H]3O[C@@H](n4cnc5c(N)ncnc54)[C@H](O)[C@@H]3O)c2cc1C
- 4 x H2O [water]: CHEBI:15377; formula H2O, charge 0; SMILES O
Reaction SMILES (left to right): [H][C@@]12C[C@]34CCC[NH+]3C[C@@]1(CC1=C(NC3=CC=CC=C31)C2(C)C)NC4=O.CC1=CC2=C(C=C1C)N(C[C@H](O)[C@H](O)[C@H](O)COP(=O)([O-])OP(=O)([O-])OC[C@H]1O[C@@H](N3C=NC4=C3N=CN=C4N)[C@H](O)[C@@H]1O)C1=C(N2)C(=O)NC(=O)N1.CC1=CC2=C(C=C1C)N(C[C@H](O)[C@H](O)[C@H](O)COP(=O)([O-])OP(=O)([O-])OC[C@H]1O[C@@H](N3C=NC4=C3N=CN=C4N)[C@H](O)[C@@H]1O)C1=C(N2)C(=O)NC(=O)N1.[Cl-].[Cl-].O=O.O=O>>[H][C@@]12C[C@]34CCC[NH+]3C[C@@]1(CC1=C(NC3=CC(Cl)=C(Cl)C=C31)C2(C)C)NC4=O.CC1=CC2=C(C=C1C)N(C[C@H](O)[C@H](O)[C@H](O)COP(=O)([O-])OP(=O)([O-])OC[C@H]1O[C@@H](N3C=NC4=C3N=CN=C4N)[C@H](O)[C@@H]1O)C1=NC(=O)[N-]C(=O)C1=N2.CC1=CC2=C(C=C1C)N(C[C@H](O)[C@H](O)[C@H](O)COP(=O)([O-])OP(=O)([O-])OC[C@H]1O[C@@H](N3C=NC4=C3N=CN=C4N)[C@H](O)[C@@H]1O)C1=NC(=O)[N-]C(=O)C1=N2.[H]O[H].[H]O[H].[H]O[H].[H]O[H]
Status: approved, chemically balanced.

Enzymes curated in Swiss-Prot (1 proteins, 1 organisms):
- Malbranchea aurantiaca: malA, Flavin-dependent halogenase malA (L0E155; physiological direction left-to-right; experimental; PMID:28777910)

Literature: PMID:28777910, PMID:31548667

These participants make up RHEA:62296: (+)-premalbrancheamide + 2 FADH2 + 2 chloride + 2 O2 = (+)-malbrancheamide + 2 FAD + 4 H2O
Comment: Multistep reaction: RHEA:62308 and RHEA:62324 Multistep reaction: RHEA:62320 and RHEA:62328
